Organism: Homo sapiens

Regulation collected from pathway and interaction resources:
1. MTNR1A (Melatonin receptor type 1A) acts on [this gene product] [Cellinker, HINT, HPRD, IntAct, SPIKE; PMID 17215244, 26514267, 28298427, 17145710]
2. TAPBP (Tapasin) acts on [this gene product] [BioGRID, HINT, HPRD, Macrophage; PMID 8769474, 29107940, 35948544, 10618487]
3. B2M (Beta-2-microglobulin) acts on [this gene product] [HPRD, Macrophage; PMID 8769474, 10618487, 9597133]
4. MBL2 (Mannose-binding protein C) acts on [this gene product] [Cellinker, HPRD; PMID 11560994, 8062452]
5. TAP1 (Antigen peptide transporter 1) acts on [this gene product] [Macrophage, SPIKE; PMID 10618487, 17145710]
6. TSHR (Thyrotropin receptor) acts on [this gene product] [Cellinker, HPRD, NetPath, SPIKE; PMID 12383251, 16189514]
7. NFYA+NFYB+NFYC complex activates [this gene product] [SPIKE; PMID 16721047]
8. PDIA6 (Protein disulfide-isomerase A6) acts on [this gene product] [Macrophage; PMID 10618487]
9. TAP2 (Antigen peptide transporter 2) acts on [this gene product] [Macrophage; PMID 10618487]
10. AR (Androgen receptor) induces transcription of [this gene product] [HTRIdb, TFactS; PMID 11817565, 20610535]
11. MEF2C (Myocyte-specific enhancer factor 2C) induces transcription of [this gene product] [ExTRI, Pavlidis2021; PMID 15998798, 18765291]
12. ATF6 (Cyclic AMP-dependent transcription factor ATF-6 alpha) induces transcription of [this gene product] [ARACNe-GTEx, TFactS, DoRothEA confidence A; PMID 19659458]
13. PPARA (Peroxisome proliferator-activated receptor alpha) induces transcription of [this gene product] [ExTRI, NTNU.Curated; PMID 18765291]
14. PPARD (Peroxisome proliferator-activated receptor delta) induces transcription of [this gene product] [ExTRI, NTNU.Curated; PMID 20107107]
15. PPARG (Peroxisome proliferator-activated receptor gamma) induces transcription of [this gene product] [ExTRI, NTNU.Curated; PMID 18606846]
16. Transcription factors without a cited paper, each regulates transcription of [this gene product]: E2F4 [PAZAR, RegNetwork, TRED, DoRothEA confidence A]
17. hsa-miR-455-3p targets the mRNA of [this gene product] [ncRDeathDB; PMID 25695617]
18. hsa-miR-455-5p targets the mRNA of [this gene product] [ncRDeathDB; PMID 25695617]
19. Small molecules without a cited paper, each acts on [this gene product]: 444795 [CancerDrugsDB]
20. Binding partners, no direction known: APOB [BioGRID, HINT, HPRD; PMID 10513896, 12397072]; APP [BioGRID, HPRD, IntAct, Lit-BM-17, SPIKE; PMID 11378243, 25241761, 32814053, 15896298, 16189514]; [this gene product] [HINT, HPRD; PMID 15383281, 21423620, 27840680, 8910335, 9036970]; CD1D [HPRD, SPIKE; PMID 12239218, 16189514]; F8 [HPRD, SPIKE; PMID 9525969, 16189514]; FGB [DIP, HPRD; PMID 7592883]; GABARAP [HINT, IntAct, Lit-BM-17; PMID 19154346, 20562859]; HLA-C [HPRD, SPIKE; PMID 8769474, 16189514]; HLA-E [BioGRID, DIP; PMID 9427624]; HSPB1 [Adhesome, Lit-BM-17; PMID 25277244]; ITGA5 [Adhesome, Wang; PMID 12196561, 7559457]; NKX2-1 [HPRD, Lit-BM-17; PMID 9988700]; NR3C1 [HPRD, SPIKE; PMID 8107808, 9089287, 16189514]; PDIA2 [HPRD, InnateDB; PMID 8537405, 21471526]; PLAT [HPRD, SPIKE; PMID 9359841, 16189514]; SLC2A1 [DIP, HPRD; PMID 8662691]

Intercellular roles and location: adhesion, ecm, extracellular, intracellular, ligand, matrix adhesion, secreted
NetPath pathways: Androgen receptor (AR); Thyroid-stimulating hormone (TSH)

Target: CALR
Identifier: P27797
Protein name: Calreticulin